# References for The Human T-Lymphotropic Virus 1 P13 protein (HTLV1-P13) Family (TC 1.A.98)

Edwards, D., C. Fenizia, H. Gold, M.F. de Castro-Amarante, C. Buchmann, C.A. Pise-Masison, and G. Franchini. (2011). Orf-I and orf-II-encoded proteins in HTLV-1 infection and persistence. Viruses 3: 861-885.
Georgieva, E.R., P.P. Borbat, C. Fanouraki, and J.H. Freed. (2020). High-yield production in E. coli and characterization of full-length functional p13 protein from human T-cell leukemia virus type 1. Protein Expr Purif 105659. [Epub: Ahead of Print]
Hyser, J.M. and M.K. Estes. (2015). Pathophysiological Consequences of Calcium-Conducting Viroporins. Annu Rev Virol 2: 473-496.
Silic-Benussi, M., O. Marin, R. Biasiotto, D.M. D''Agostino, and V. Ciminale. (2010). Effects of human T-cell leukemia virus type 1 (HTLV-1) p13 on mitochondrial K+ permeability: A new member of the viroporin family? FEBS Lett. 584: 2070-2075.